MNXR169503: prostaglandin-D synthase

Reaction: prostaglandin D1 = prostaglandin H1
Mass and charge balanced.
Compounds:
- prostaglandin D1 (MNXM740252; chebi:79010), C20H33O5, charge -1, SMILES CCCCC[C@H](O)/C=C/[C@H]1C(=O)C[C@H](O)[C@@H]1CCCCCCC(=O)[O-]
- prostaglandin H1 (MNXM740264; chebi:90793), C20H33O5, charge -1, SMILES CCCCC[C@H](O)/C=C/[C@@H]1[C@@H](CCCCCCC(=O)[O-])[C@@H]2C[C@H]1OO2
EC numbers: 5.3.99.2 (prostaglandin-D synthase)

The same reaction in each source database:
- MetaCyc RXN-23448: prostaglandin H1 => prostaglandin D1
- Rhea 50440: prostaglandin H1 = prostaglandin D1
